SETMAR: innate immunity interactions
Curated in InnateDB. Organism: Homo sapiens.

- SOX11 interacts with SETMAR (physical association; SETMAR dna). chromatin immunoprecipitation assay, mantle cell lymphoma cell, PMID 24681958